Glycerol degradation via glycerol kinase pathway in Lactococcus lactis subsp. lactis (strain IL1403) (Streptococcus lactis)

Class: Polyol metabolism

Sub-pathway: sn-glycerol 3-phosphate from glycerol
Step 1 of 1: Glycerol kinase, gene glpK (LL1246), UniProt Q9CG64, EC 2.7.1.30
  glycerol + ATP = sn-glycerol 3-phosphate + ADP + H(+) [RHEA:21644]
  Regulation: Activated by phosphorylation and inhibited by fructose 1,6-bisphosphate (FBP).
  Evidence for the pathway: by sequence model
